EC 4.1.2.13: fructose-bisphosphate aldolase (BRENDA) (part 6 of 9)
Reaction: D-fructose 1,6-bisphosphate = glycerone phosphate + D-glyceraldehyde 3-phosphate

Fan, W.; Zhang, Z.; Zhang, Y. Cloning and molecular characterization of fructose-1,6-bisphosphate aldolase gene regulated by high-salinity and drought in Sesuvium portulacastrum (2009), Plant Cell Rep., 28, 975-984.
Organisms: Sesuvium portulacastrum
Protein: FBA (B5B3T4)
Substrates and products: D-fructose 1,6-bisphosphate -> glycerone phosphate + D-glyceraldehyde 3-phosphate
Expression: up-regulated (abiotic stimuli such as seawater, 500 mM/l NaCl, 0.1 M abscisic acid, and PEG 8000 (20% w/v) can trigger a significant induction of FBA in Sesuvium portulacastrum roots within 2-12 h)
Localisation: cytoplasm
Source tissue: leaf (weak expression); root (FBA is more strongly expressed in roots than in leaves and stems); stem (weak expression)
Cloning: expressed in Escherichia coli strain BL121
Purification: HisTrap column chromatography
Names used: FBA; fructose-1,6-bisphosphate aldolase

Rozova, O.N.; Khmelenina, V.N.; Mustakhimov, I.I.; Reshetnikov, A.S.; Trotsenko, Y.A. Characterization of recombinant fructose-1,6-bisphosphate aldolase from Methylococcus capsulatus Bath (2010), Biochemistry, 75, 892-898.
Organisms: Methylococcus capsulatus
Protein: fbaA-2 (Q602L6)
Substrates and products: D-fructose 1,6-bisphosphate <=> dihydroxyacetone phosphate + D-glyceraldehyde 3-phosphate; dihydroxyacetone phosphate + D-glyceraldehyde 3-phosphate <=> D-fructose 1,6-bisphosphate; sedoheptulose 1,7-bisphosphate -> glycerone phosphate + D-erythrose 4-phosphate
Metals and ions: Cd2+ (1 mM lowers enzyme activity by 90%); Co2+ (the enzyme activity increases 2.5times in the presence of Co2+); Cu2+ (1 mM lowers enzyme activity by 80%); Mg2+ or Ca2+ have no effect on enzme activity; Zn2+ (1 mM lowers enzyme activity by 60%)
Inhibitors (-): EDTA (complete inhibition at 1 mM)
KM: 0.0052 mM for D-fructose 1,6-bisphosphate (in the presence of 0.02 mM Co2+, at substrate concentrations of 0.008-0.5 mM, at pH 7.5, 30°C); 0.018 mM for D-fructose 1,6-bisphosphate (in the absence of Co2+, at pH 7.5, 30°C); 0.095 mM for dihydroxyacetone phosphate (in the absence of Co2+, at pH 7.5, 30°C); 0.19 mM for sedoheptulose 1,7-bisphosphate (in the absence of Co2+, at pH 7.5, 30°C); 1.1 mM for D-fructose 1,6-bisphosphate (in the presence of 0.02 mM Co2+, at substrate concentrations of 0.5-1.5 mM, at pH 7.5, 30°C); 1.17 mM for D-glyceraldehyde 3-phosphate (in the absence of Co2+, at pH 7.5, 30°C)
kcat: 0.002 s-1 for D-glyceraldehyde 3-phosphate (in the absence of Co2+, at pH 7.5, 30°C); 0.002 s-1 for dihydroxyacetone phosphate (in the absence of Co2+, at pH 7.5, 30°C); 0.003 s-1 for sedoheptulose 1,7-bisphosphate (in the absence of Co2+, at pH 7.5, 30°C); 0.005 s-1 for D-fructose 1,6-bisphosphate (in the absence of Co2+, at pH 7.5, 30°C); 0.018 s-1 for D-fructose 1,6-bisphosphate (in the presence of 0.02 mM Co2+, at substrate concentrations of 0.008-0.5 mM, at pH 7.5, 30°C); 0.055 s-1 for D-fructose 1,6-bisphosphate (in the presence of 0.02 mM Co2+, at substrate concentrations of 0.5-1.5 mM, at pH 7.5, 30°C)
Subunits: homohexamer (6 * 40000, SDS-PAGE); homohexamer (6 * 38500, calculated from amino acid sequence)
Molecular weight: 38500 Da (6 * 38500, calculated from amino acid sequence); 40000 Da (6 * 40000, SDS-PAGE); 240000 Da (gel filtration)
pH optimum: 9-9.5
Thermal stability: 30-80 °C (the enzyme activity is retained after incubation for 2 h at 30, 40, or 50°C, respectively. The half-life of the enzyme is 1 h at 60°C, and the enzyme is fully inactivated after heating at 80°C for 10 min)
Cloning: expressed in Escherichia coli BL21(DE3) cells
Purification: Ni2+-NTA column chromatography
Names used: FBA (the Methylococcus capsulatus enzyme belongs to the type B of class II fructose-1,6-bisphosphate aldolases); fructose-1,6-bisphosphate aldolase

Iturrate, L.; Sanchez-Moreno, I.; Oroz-Guinea, I.; Perez-Gil, J.; Garcia-Junceda, E. Preparation and characterization of a bifunctional aldolase/kinase enzyme: a more efficient biocatalyst for C-C bond formation (2010), Chemistry, 16, 4018-4030.
Organisms: Staphylococcus carnosus, Staphylococcus carnosus CECT 4491
Substrates and products: D-fructose 1,6-bisphosphate -> glycerone phosphate + D-glyceraldehyde 3-phosphate [Staphylococcus carnosus, Staphylococcus carnosus CECT 4491]
KM: 0.0146 mM for D-fructose 1,6-bisphosphate (native enzyme, in Tris-HCl buffer (40 mM, pH 8.0), at 25°C) [Staphylococcus carnosus]; 0.0188 mM for D-fructose 1,6-bisphosphate (recombinant fusion protein DLF, in Tris-HCl buffer (40 mM, pH 8.0), at 25°C) [Staphylococcus carnosus]
kcat: 16.76 s-1 for D-fructose 1,6-bisphosphate (native enzyme, in Tris-HCl buffer (40 mM, pH 8.0), at 25°C) [Staphylococcus carnosus]; 20.3 s-1 for D-fructose 1,6-bisphosphate (recombinant fusion protein DLF, in Tris-HCl buffer (40 mM, pH 8.0), at 25°C) [Staphylococcus carnosus]
kcat/KM: 1080 mM-1 s-1 for D-fructose 1,6-bisphosphate (recombinant fusion protein DLF, in Tris-HCl buffer (40 mM, pH 8.0), at 25°C) [Staphylococcus carnosus]; 1160 mM-1 s-1 for D-fructose 1,6-bisphosphate (native enzyme, in Tris-HCl buffer (40 mM, pH 8.0), at 25°C) [Staphylococcus carnosus]
Thermal stability: 90 °C (FBPA shows an almost complete recuperation (92%) of the secondary structure after denaturation at 90°C) [Staphylococcus carnosus]
Cloning: expressed in Escherichia coli BL21(DE3) cells [Staphylococcus carnosus]
Purification: nickel/iminodiacetic acid agarose column chromatography and Superdex 75 gel filtration [Staphylococcus carnosus]
Names used: DLF (bifunctional enzyme, consists of monomeric fructose-1,6-bisphosphate aldolase from Staphylococcus carnosus and the homodimeric dihydroxyacetone kinase from Citrobacter freundii CECT 4626 with an intervening linker of five amino acid residues) [Staphylococcus carnosus]; FBPA [Staphylococcus carnosus]; fructose-1,6-bisphosphate aldolase [Staphylococcus carnosus]

Li, Z.; Liu, Z.; Cho, D.W.; Zou, J.; Gong, M.; Breece, R.M.; Galkin, A.; Li, L.; Zhao, H.; Maestas, G.D.; Tierney, D.L.; Herzberg, O.; Dunaway-Mariano, D.; Mariano, P.S. Rational design, synthesis and evaluation of first generation inhibitors of the Giardia lamblia fructose-1,6-biphosphate aldolase (2011), J. Inorg. Biochem., 105, 509-517.
Organisms: Giardia intestinalis
Substrates and products: D-fructose 1,6-bisphosphate -> dihydroxyacetone phosphate + D-glyceraldehyde 3-phosphate
Inhibitors (-): ([3-hydroxy-2-oxo-4-[(phosphonomethoxy)methyl]pyridin-1(2H)-yl]methyl)phosphonic acid; ([3-hydroxy-2-oxo-4-[2-(phosphonooxy)ethyl]pyridin-1(2H)-yl]methyl)phosphonic acid; ([3-hydroxy-4-[(1R)-1-hydroxy-2-(phosphonooxy)ethyl]-2-oxopyridin-1(2H)-yl]methyl)phosphonic acid; ([3-hydroxy-4-[(1S)-1-hydroxy-2-(phosphonooxy)ethyl]-2-oxopyridin-1(2H)-yl]methyl)phosphonic acid; ([4,5-dihydroxy-6-[2-(phosphonooxy)ethyl]pyridin-3-yl]methyl)phosphonic acid; 2-(3-hydroxy-2-oxo-1,2-dihydropyridin-4-yl)ethyl dihydrogen phosphate; 2-hydroxy-2-(3-hydroxy-2-oxo-1,2-dihydropyridin-4-yl)ethyl dihydrogen phosphate; tagatose 1,6-bisphosphate; [(3-hydroxy-2-oxopyridin-1(2H)-yl)methyl]phosphonic acid; [2-(3-hydroxy-2-oxo-1,2-dihydropyridin-4-yl)ethyl]phosphonic acid; [[(3-hydroxy-2-oxo-1,2-dihydropyridin-4-yl)methoxy]methyl]phosphonic acid; [[3-hydroxy-2-oxo-4-(2-phosphonoethyl)pyridin-1(2H)-yl]methyl]phosphonic acid
Ki: 0.001 mM for tagatose 1,6-bisphosphate (at pH 7.5 and 25°C); 0.01 mM for ([3-hydroxy-4-[(1S)-1-hydroxy-2-(phosphonooxy)ethyl]-2-oxopyridin-1(2H)-yl]methyl)phosphonic acid (at pH 7.5 and 25°C); 0.014 mM for ([3-hydroxy-2-oxo-4-[2-(phosphonooxy)ethyl]pyridin-1(2H)-yl]methyl)phosphonic acid (at pH 7.5 and 25°C); 0.015 mM for ([4,5-dihydroxy-6-[2-(phosphonooxy)ethyl]pyridin-3-yl]methyl)phosphonic acid (at pH 7.5 and 25°C); 0.09 mM for ([3-hydroxy-4-[(1R)-1-hydroxy-2-(phosphonooxy)ethyl]-2-oxopyridin-1(2H)-yl]methyl)phosphonic acid (at pH 7.5 and 25°C); 0.11 mM for ([3-hydroxy-2-oxo-4-[(phosphonomethoxy)methyl]pyridin-1(2H)-yl]methyl)phosphonic acid (at pH 7.5 and 25°C); 0.8 mM for [[3-hydroxy-2-oxo-4-(2-phosphonoethyl)pyridin-1(2H)-yl]methyl]phosphonic acid (at pH 7.5 and 25°C); 0.81 mM for [2-(3-hydroxy-2-oxo-1,2-dihydropyridin-4-yl)ethyl]phosphonic acid (at pH 7.5 and 25°C); 0.9 mM for 2-(3-hydroxy-2-oxo-1,2-dihydropyridin-4-yl)ethyl dihydrogen phosphate (at pH 7.5 and 25°C); 0.97 mM for [[(3-hydroxy-2-oxo-1,2-dihydropyridin-4-yl)methoxy]methyl]phosphonic acid (at pH 7.5 and 25°C); 1.2 mM for [(3-hydroxy-2-oxopyridin-1(2H)-yl)methyl]phosphonic acid (at pH 7.5 and 25°C); 2.3 mM for 2-hydroxy-2-(3-hydroxy-2-oxo-1,2-dihydropyridin-4-yl)ethyl dihydrogen phosphate (at pH 7.5 and 25°C)
KM: 0.002 mM for D-fructose 1,6-bisphosphate (at pH 7.5 and 25°C)
Crystal structure: in complex with ([3-hydroxy-2-oxo-4-[2-(phosphonooxy)ethyl]pyridin-1(2H)-yl]methyl)phosphonic acid, hanging drop vapor diffusion method, using 22% (w/v) polyethylene glycol 3350 and 0.2 M NH4NO3
Names used: FBPA; Fructose 1,6-bisphosphate aldolase; fructose-1,6-biphosphate aldolase

Daher, R.; Coincon, M.; Fonvielle, M.; Gest, P.M.; Guerin, M.E.; Jackson, M.; Sygusch, J.; Therisod, M. Rational design, synthesis, and evaluation of new selective inhibitors of microbial class II (zinc dependent) fructose bis-phosphate aldolases (2010), J. Med. Chem., 53, 7836-7842.
Organisms: Candida albicans, Helicobacter pylori, Mycobacterium tuberculosis, Oryctolagus cuniculus, Yersinia pestis
Substrates and products: D-fructose 1,6-bisphosphate -> dihydroxyacetone phosphate + D-glyceraldehyde 3-phosphate [Oryctolagus cuniculus, Mycobacterium tuberculosis, Candida albicans, Helicobacter pylori, Yersinia pestis]; sedoheptulose 1,7-bis-phosphate -> ? [Mycobacterium tuberculosis]; sedoheptulose 1,7-bis-phosphate -> glycerone phosphate + D-erythrose 4-phosphate [Oryctolagus cuniculus, Candida albicans, Helicobacter pylori, Yersinia pestis]
Metals and ions: Zn2+ (dependent on) [Mycobacterium tuberculosis, Candida albicans, Helicobacter pylori, Yersinia pestis]
Inhibitors (-): 2-(3-hydroxy-2-oxo-1,2-dihydropyridin-4-yl)ethyl phosphate [Candida albicans, Helicobacter pylori, Mycobacterium tuberculosis, Oryctolagus cuniculus, Yersinia pestis]; 2-[hydroxy(3-hydroxypropyl)amino]-2-oxoethyl dihydrogen phosphate [Candida albicans, Helicobacter pylori, Mycobacterium tuberculosis, Oryctolagus cuniculus, Yersinia pestis]; 2-[hydroxy(4-hydroxybutyl)amino]-2-oxoethyl dihydrogen phosphate [Candida albicans, Helicobacter pylori, Mycobacterium tuberculosis, Oryctolagus cuniculus, Yersinia pestis]; 3-[hydroxy[(phosphonooxy)acetyl]amino]propyl dihydrogen phosphate [Candida albicans, Helicobacter pylori, Mycobacterium tuberculosis, Oryctolagus cuniculus, Yersinia pestis]; 4-[hydroxy[(phosphonooxy)acetyl]amino]butyl hexanoate [Candida albicans, Helicobacter pylori, Mycobacterium tuberculosis, Oryctolagus cuniculus, Yersinia pestis]
Ki: 0.000013 mM for 3-[hydroxy[(phosphonooxy)acetyl]amino]propyl dihydrogen phosphate (in glycyl-glycine buffer (0.1 M pH 7.4), temperature not specified in the publication) [Mycobacterium tuberculosis, Helicobacter pylori]; 0.00012 mM for 4-[hydroxy[(phosphonooxy)acetyl]amino]butyl hexanoate (in glycyl-glycine buffer (0.1 M pH 7.4), temperature not specified in the publication) [Mycobacterium tuberculosis]; 0.00017 mM for 2-[hydroxy(3-hydroxypropyl)amino]-2-oxoethyl dihydrogen phosphate (in glycyl-glycine buffer (0.1 M pH 7.4), temperature not specified in the publication) [Mycobacterium tuberculosis]; 0.000185 mM for 2-[hydroxy(4-hydroxybutyl)amino]-2-oxoethyl dihydrogen phosphate (in glycyl-glycine buffer (0.1 M pH 7.4), temperature not specified in the publication) [Mycobacterium tuberculosis]; 0.000195 mM for 2-[hydroxy(4-hydroxybutyl)amino]-2-oxoethyl dihydrogen phosphate (in glycyl-glycine buffer (0.1 M pH 7.4), temperature not specified in the publication) [Yersinia pestis]; 0.000195 mM for 4-[hydroxy[(phosphonooxy)acetyl]amino]butyl hexanoate (in glycyl-glycine buffer (0.1 M pH 7.4), temperature not specified in the publication) [Yersinia pestis]; 0.0002 mM for 3-[hydroxy[(phosphonooxy)acetyl]amino]propyl dihydrogen phosphate (in glycyl-glycine buffer (0.1 M pH 7.4), temperature not specified in the publication) [Candida albicans]; 0.000234 mM for 2-(3-hydroxy-2-oxo-1,2-dihydropyridin-4-yl)ethyl phosphate (in glycyl-glycine buffer (0.1 M pH 7.4), temperature not specified in the publication) [Yersinia pestis]; 0.00028 mM for 4-[hydroxy[(phosphonooxy)acetyl]amino]butyl hexanoate (in glycyl-glycine buffer (0.1 M pH 7.4), temperature not specified in the publication) [Candida albicans]; 0.0003 mM for 2-[hydroxy(4-hydroxybutyl)amino]-2-oxoethyl dihydrogen phosphate (in glycyl-glycine buffer (0.1 M pH 7.4), temperature not specified in the publication) [Candida albicans]; 0.00031 mM for 2-(3-hydroxy-2-oxo-1,2-dihydropyridin-4-yl)ethyl phosphate (in glycyl-glycine buffer (0.1 M pH 7.4), temperature not specified in the publication) [Mycobacterium tuberculosis]; 0.000416 mM for 2-[hydroxy(3-hydroxypropyl)amino]-2-oxoethyl dihydrogen phosphate (in glycyl-glycine buffer (0.1 M pH 7.4), temperature not specified in the publication) [Candida albicans]; 0.0008 mM for 2-(3-hydroxy-2-oxo-1,2-dihydropyridin-4-yl)ethyl phosphate (in glycyl-glycine buffer (0.1 M pH 7.4), temperature not specified in the publication) [Candida albicans]; 0.001 mM for 4-[hydroxy[(phosphonooxy)acetyl]amino]butyl hexanoate (in glycyl-glycine buffer (0.1 M pH 7.4), temperature not specified in the publication) [Helicobacter pylori]; 0.004 mM for 2-(3-hydroxy-2-oxo-1,2-dihydropyridin-4-yl)ethyl phosphate (in glycyl-glycine buffer (0.1 M pH 7.4), temperature not specified in the publication) [Helicobacter pylori]; 0.0047 mM for 2-[hydroxy(3-hydroxypropyl)amino]-2-oxoethyl dihydrogen phosphate (in glycyl-glycine buffer (0.1 M pH 7.4), temperature not specified in the publication) [Helicobacter pylori]; 0.0055 mM for 2-[hydroxy(4-hydroxybutyl)amino]-2-oxoethyl dihydrogen phosphate (in glycyl-glycine buffer (0.1 M pH 7.4), temperature not specified in the publication) [Helicobacter pylori]; 0.067 mM for 2-(3-hydroxy-2-oxo-1,2-dihydropyridin-4-yl)ethyl phosphate (in glycyl-glycine buffer (0.1 M pH 7.4), temperature not specified in the publication) [Oryctolagus cuniculus]; 0.264 mM for 3-[hydroxy[(phosphonooxy)acetyl]amino]propyl dihydrogen phosphate (in glycyl-glycine buffer (0.1 M pH 7.4), temperature not specified in the publication) [Oryctolagus cuniculus]; 0.4 mM for 2-[hydroxy(4-hydroxybutyl)amino]-2-oxoethyl dihydrogen phosphate (in glycyl-glycine buffer (0.1 M pH 7.4), temperature not specified in the publication) [Oryctolagus cuniculus]; 0.85 mM for 4-[hydroxy[(phosphonooxy)acetyl]amino]butyl hexanoate (in glycyl-glycine buffer (0.1 M pH 7.4), temperature not specified in the publication) [Oryctolagus cuniculus]; 2.5 mM for 2-[hydroxy(3-hydroxypropyl)amino]-2-oxoethyl dihydrogen phosphate (in glycyl-glycine buffer (0.1 M pH 7.4), temperature not specified in the publication) [Oryctolagus cuniculus]
Source tissue: skeletal muscle [Oryctolagus cuniculus]
Cloning: expressed in Escherichia coli [Mycobacterium tuberculosis, Candida albicans, Helicobacter pylori, Yersinia pestis]
Names used: class I Fba [Oryctolagus cuniculus]; class II FBA [Mycobacterium tuberculosis, Candida albicans, Helicobacter pylori, Yersinia pestis]; FBA [Oryctolagus cuniculus, Mycobacterium tuberculosis, Candida albicans, Helicobacter pylori, Yersinia pestis]; fructose bis-phosphate aldolase [Oryctolagus cuniculus, Mycobacterium tuberculosis, Candida albicans, Helicobacter pylori, Yersinia pestis]

Labbe, G.; de Groot, S.; Rasmusson, T.; Milojevic, G.; Dmitrienko, G.I.; Guillemette, J.G. Evaluation of four microbial Class II fructose 1,6-bisphosphate aldolase enzymes for use as biocatalysts (2011), Protein Expr. Purif., 80, 224-233.
Organisms: Bacillus cereus, Bacillus cereus ATCC 10987, Mycobacterium tuberculosis, Pseudomonas aeruginosa, Pyricularia grisea
Substrates and products: D-fructose 1,6-bisphosphate <=> dihydroxyacetone phosphate + D-glyceraldehyde 3-phosphate [Pseudomonas aeruginosa, Bacillus cereus, Mycobacterium tuberculosis, Pyricularia grisea, Bacillus cereus ATCC 10987]
Metals and ions: the addition of Co2+ to the purified Bacillus cereus aldolase does not increase the relatively low specific activity of this recombinant enzyme [Bacillus cereus]; Zn2+ (contains 0.16 zinc atoms per subunit) [Pseudomonas aeruginosa]; Zn2+ (contains 0.49 zinc atoms per subunit) [Mycobacterium tuberculosis]; Zn2+ (contains 0.83 zinc atoms per subunit) [Pyricularia grisea]; Zn2+ (contains 0.97 zinc atoms per subunit) [Bacillus cereus]
Inhibitors (-): EDTA (the specific activity of the Bacillus cereus aldolase is partially restored after EDTA inactivation by Co2+ and Cd2+, as well as Zn2+, but not significantly restored by Cu2+, Mn2+, Mg2+, or Ni2+) [Bacillus cereus]; EDTA (the activity of the EDTA-inactivated enzyme increases more than 6fold upon the addition of 0.002 mM Zn2+ and increases by a factor 2 with the addition of 0.002 mM Co2+. The addition of Cu2+, Ni2+, Cd2+, Mn2+, or Mg2+ does not reactivate the enzyme significantly) [Mycobacterium tuberculosis]; EDTA (the specific activity of the recombinant Pseudomonas aeruginosa aldolase is 5.5times higher after inactivation by EDTA followed by the addition of 0.02 mM cobalt chloride, and increases more than 2fold after EDTA inactivation followed by the addition of 0.1 mM manganese(II)-chloride) [Pseudomonas aeruginosa]
KM: 0.0279 mM for D-fructose 1,6-bisphosphate (in Tris-HCl pH 8.0, at 30°C) [Mycobacterium tuberculosis]; 0.035 mM for D-fructose 1,6-bisphosphate (in Tris-HCl pH 8.0, at 30°C) [Pseudomonas aeruginosa]; 0.051 mM for D-fructose 1,6-bisphosphate (in Tris-HCl pH 8.0, at 30°C) [Pyricularia grisea]; 0.45 mM for D-fructose 1,6-bisphosphate (in Tris-HCl pH 8.0, at 30°C) [Bacillus cereus]
kcat: 1.53 s-1 for D-fructose 1,6-bisphosphate (in Tris-HCl pH 8.0, at 30°C) [Pseudomonas aeruginosa]; 2.95 s-1 for D-fructose 1,6-bisphosphate (in Tris-HCl pH 8.0, at 30°C) [Bacillus cereus]; 30.1 s-1 for D-fructose 1,6-bisphosphate (in Tris-HCl pH 8.0, at 30°C) [Mycobacterium tuberculosis]; 45.7 s-1 for D-fructose 1,6-bisphosphate (in Tris-HCl pH 8.0, at 30°C) [Pyricularia grisea]
kcat/KM: 0.066 mM-1 s-1 for D-fructose 1,6-bisphosphate (in Tris-HCl pH 8.0, at 30°C) [Bacillus cereus]; 0.44 mM-1 s-1 for D-fructose 1,6-bisphosphate (in Tris-HCl pH 8.0, at 30°C) [Pseudomonas aeruginosa]; 9 mM-1 s-1 for D-fructose 1,6-bisphosphate (in Tris-HCl pH 8.0, at 30°C) [Pyricularia grisea]; 10.8 mM-1 s-1 for D-fructose 1,6-bisphosphate (in Tris-HCl pH 8.0, at 30°C) [Mycobacterium tuberculosis]
Subunits: heterodimer (1 * 30671 + 1 * 30540, mass spectrometry) [Bacillus cereus]; heterodimer (1 * 39775 + 1 * 39644, mass spectrometry) [Pyricularia grisea]; homotetramer (4 * 36411, mass spectrometry) [Mycobacterium tuberculosis]; homotetramer (4 * 38441, mass spectrometry) [Pseudomonas aeruginosa]
Molecular weight: 30540 Da (1 * 30671 + 1 * 30540, mass spectrometry) [Bacillus cereus]; 30671 Da (1 * 30671 + 1 * 30540, mass spectrometry) [Bacillus cereus]; 36411 Da (4 * 36411, mass spectrometry) [Mycobacterium tuberculosis]; 38441 Da (4 * 38441, mass spectrometry) [Pseudomonas aeruginosa]; 39644 Da (1 * 39775 + 1 * 39644, mass spectrometry) [Pyricularia grisea]; 39775 Da (1 * 39775 + 1 * 39644, mass spectrometry) [Pyricularia grisea]
pH optimum: 7.8 [Mycobacterium tuberculosis, Pyricularia grisea]; 8 [Bacillus cereus]; 8.5 [Pseudomonas aeruginosa]
Thermal stability: 45-60 °C (the aldolase loses 25% of its activity after 10 min of incubation at 45°C and loses almost all its activity after a10 min incubation at 60°C) [Pyricularia grisea]; 60 °C (the aldolase loses almost all its activity after a 10 min incubation at 60°C) [Mycobacterium tuberculosis]; 60 °C (the aldolase loses almost all its activity after a10 min incubation at 60°C) [Pseudomonas aeruginosa]; 90 °C (the aldolase retains almost half of its activity after 10 min of incubation at 90°C) [Bacillus cereus]
Storage: 4°C, in 50 mM HEPES buffer with pH 7.3 supplemented with ZnCl2, 24 h, 40% loss of activity [Bacillus cereus]; 4°C, in 50 mM HEPES buffer with pH 7.3 supplemented with ZnCl2, several days, the enzyme remains stable [Pseudomonas aeruginosa]
Organic solvents: Acetone (more than 50% of the enzyme activity is retained in the presence of 10% (v/v) acetone) [Pyricularia grisea]; Acetone (more than 50% of the enzyme activity is retained in the presence of 25% (v/v) acetone) [Pseudomonas aeruginosa, Bacillus cereus, Mycobacterium tuberculosis]; acetonitrile (more than 50% of the enzyme activity is retained in the presence of 10% (v/v) acetonitrile) [Bacillus cereus, Mycobacterium tuberculosis]; acetonitrile (more than 50% of the enzyme activity is retained in the presence of 15% (v/v) acetonitrile) [Pseudomonas aeruginosa]; acetonitrile (more than 50% of the enzyme activity is retained in the presence of about 5% (v/v) acetonitrile) [Pyricularia grisea]; dimethylformamide (more than 50% of the enzyme activity is retained in the presence of 10% (v/v) dimethylformamide) [Pyricularia grisea]; dimethylformamide (more than 50% of the enzyme activity is retained in the presence of 20% (v/v) dimethylformamide) [Mycobacterium tuberculosis]; dimethylformamide (more than 50% of the enzyme activity is retained in the presence of 35% (v/v) dimethylformamide) [Pseudomonas aeruginosa]; dimethylformamide (more than 50% of the enzyme activity is retained in the presence of 50% (v/v) dimethylformamide) [Bacillus cereus]; DMSO (167% activity in the presence of 50% (v/v) DMSO) [Bacillus cereus]; DMSO (more than 50% of the enzyme activity is retained in the presence of 20% (v/v) DMSO) [Pyricularia grisea]; DMSO (more than 50% of the enzyme activity is retained in the presence of 50% (v/v) DMSO) [Pseudomonas aeruginosa, Mycobacterium tuberculosis]; tert-Butanol (more than 50% of the enzyme activity is retained in the presence of 15% (v/v) tert-butanol) [Pseudomonas aeruginosa]; tert-Butanol (more than 50% of the enzyme activity is retained in the presence of 20% (v/v) tert-butanol) [Mycobacterium tuberculosis]; tert-Butanol (more than 50% of the enzyme activity is retained in the presence of about 5% (v/v) tert-butanol) [Bacillus cereus, Pyricularia grisea]
Cloning: expressed in Escherichia coli BL21(DE3) cells [Pseudomonas aeruginosa, Bacillus cereus, Mycobacterium tuberculosis, Pyricularia grisea]
Purification: ammonium sulfate precipitation, DEAE Sepharose column chromatography, and Sepharose Q column chromatography [Pseudomonas aeruginosa, Bacillus cereus, Mycobacterium tuberculosis, Pyricularia grisea]
Names used: class II fructose 1,6-bisphosphate aldolase [Pseudomonas aeruginosa, Bacillus cereus, Mycobacterium tuberculosis, Pyricularia grisea]; FBP aldolase [Pseudomonas aeruginosa, Bacillus cereus, Mycobacterium tuberculosis, Pyricularia grisea]

Mininno, M.; Brugiere, S.; Pautre, V.; Gilgen, A.; Ma, S.; Ferro, M.; Tardif, M.; Alban, C.; Ravanel, S. Characterization of chloroplastic fructose 1,6-bisphosphate aldolases as lysine-methylated proteins in plants (2012), J. Biol. Chem., 287, 21034-21044.
Organisms: Arabidopsis thaliana
Function: metabolism (chloroplastic fructose 1,6-bisphosphate aldolase isoforms are methylated by protein-lysine methyltransferase LSMT. Trimethylation occurs at a conserved lysyl residue located close to the C terminus. Trimethylation does not modify the kinetic properties and tetrameric organization of the aldolases in vitro)
Localisation: chloroplast

Labes, A.; Schoenheit, P. Sugar utilization in the hyperthermophilic, sulfate-reducing archaeon Archaeoglobus fulgidus strain 7324: starch degradation to acetate and CO2 via a modified Embden-Meyerhof pathway and acetyl-CoA synthetase (ADP-forming) (2001), Arch. Microbiol., 176, 329-338.
Organisms: Archaeoglobus fulgidus, Archaeoglobus fulgidus 7324
Natural substrates and products: D-fructose 1,6-bisphosphate -> glycerone phosphate + D-glyceraldehyde 3-phosphate (the enzyme is involved in the modified Embden-Meyerhof pathway) [Archaeoglobus fulgidus, Archaeoglobus fulgidus 7324]
Substrates and products: D-fructose 1,6-bisphosphate -> glycerone phosphate + D-glyceraldehyde 3-phosphate [Archaeoglobus fulgidus, Archaeoglobus fulgidus 7324]
KM: 4.2 mM for D-fructose 1,6-bisphosphate (50°C, pH not specified in the publication) [Archaeoglobus fulgidus]
Specific activity: 0.01 µmol/min/mg (substrate: D-fructose 1,6-bisphosphate, 50°C, pH not specified in the publication, enzyme from starch-grown cells) [Archaeoglobus fulgidus]
Function: physiological function (the enzyme is involved in the modified Embden-Meyerhof pathway) [Archaeoglobus fulgidus]
Source tissue: culture condition:starch-grown cell [Archaeoglobus fulgidus]
Temperature optimum: 50 °C (assay at) [Archaeoglobus fulgidus]

Pickl, A.; Johnsen, U.; Schoenheit, P. Fructose degradation in the haloarchaeon Haloferax volcanii involves a bacterial type phosphoenolpyruvate-dependent phosphotransferase system, fructose-1-phosphate kinase, and class II fructose-1,6-bisphosphate aldolase (2012), J. Bacteriol., 194, 3088-3097.
Organisms: Haloferax volcanii, Haloferax volcanii DSM 3757
Protein: fba (D4GYE0) [Haloferax volcanii, Haloferax volcanii DSM 3757]
Natural substrates and products: D-fructose 1,6-bisphosphate <=> glycerone phosphate + D-glyceraldehyde 3-phosphate (the enzyme has an anabolic function catalyzing fructose-1,6-bisphosphate formation in the course of gluconeogenesis) [Haloferax volcanii, Haloferax volcanii DSM 3757]
Substrates and products: D-fructose 1,6-bisphosphate <=> glycerone phosphate + D-glyceraldehyde 3-phosphate [Haloferax volcanii, Haloferax volcanii DSM 3757]
Metals and ions: FeSO4 (the enzyme requires divalent cation for activity. The highest activity is obtained with MnCl2 (100%, 50 U/mg), which can be partially replaced by FeSO4 (40% residual activity)) [Haloferax volcanii]; KCl (highest activity at 1 mM KCl) [Haloferax volcanii]; MnCl2 (the enzyme requires divalent cation for activity. The highest activity is obtained with MnCl2 (100%, 50 U/mg), which can be partially replaced by FeSO4 (40% residual activity)) [Haloferax volcanii]
Activators (+): cysteine (highest activity at 1 mM cysteine) [Haloferax volcanii]
Inhibitors (-): EDTA (2 mM, complete inhibition of activity, which could be reversed by the addition of Mn2+ (3 mM)) [Haloferax volcanii]
KM: 0.24 mM for D-fructose 1,6-bisphosphate (pH 7.5, 42°C) [Haloferax volcanii]
Function: malfunction (deletion mutant loses the ability to grow on fructose, but growth on glucose is not inhibited and is even slightly stimulated) [Haloferax volcanii]; physiological function (the enzyme has an anabolic function catalyzing fructose-1,6-bisphosphate formation in the course of gluconeogenesis. The enzyme is essential for growth on fructose) [Haloferax volcanii]
Expression: up-regulated (highly increased transcript levels of fba in fructose-grown cells compared to those in glucose-grown cells, indicating fructosespecific upregulation) [Haloferax volcanii]
Subunits: homodimer (2 * 42000, SDS-PAGE) [Haloferax volcanii]
Molecular weight: 42000 Da (2 * 42000, SDS-PAGE) [Haloferax volcanii]; 80000 Da [Haloferax volcanii]
pH optimum: 7.5 [Haloferax volcanii]
Temperature optimum: 42 °C (assay at) [Haloferax volcanii]
Names used: FBA [Haloferax volcanii]; fructose-1,6-bisphosphate aldolase [Haloferax volcanii]

Kouril, T.; Esser, D.; Kort J.; Westerhoff, H.V.; Siebers, B.; Snoep, J.L. Intermediate instability at high temperature leads to low pathway efficiency for an in vitro reconstituted system of gluconeogenesis in Sulfolobus solfataricus (2013), FEBS J., 280, 4666-4680.
Organisms: Saccharolobus solfataricus, Saccharolobus solfataricus P2
Protein: fbp (Q980K6) [Saccharolobus solfataricus, Saccharolobus solfataricus P2]
Substrates and products: Glycerone phosphate + D-glyceraldehyde 3-phosphate -> D-Fructose 1,6-bisphosphate [Saccharolobus solfataricus, Saccharolobus solfataricus P2]
KM: 0.052 mM for D-glyceraldehyde 3-phosphate (pH 6.5, 70°C) [Saccharolobus solfataricus]; 0.171 mM for glycerone phosphate (pH 6.5, 70°C) [Saccharolobus solfataricus]
Function: physiological function (gluconeogenic pathway) [Saccharolobus solfataricus]
pH optimum: 6.5 (assay at) [Saccharolobus solfataricus]
Temperature optimum: 70 °C (assay at) [Saccharolobus solfataricus]
Cloning: expression in Escherichia coli [Saccharolobus solfataricus]
Names used: SSO0286 (locus name) [Saccharolobus solfataricus]

Fushinobu, S.; Nishimasu, H.; Hattori, D.; Song, H.J.; Wakagi, T. Structural basis for the bifunctionality of fructose-1,6-bisphosphate aldolase/phosphatase (2011), Nature, 478, 538-541.
Organisms: Sulfurisphaera tokodaii, Sulfurisphaera tokodaii 7
Protein: fbp (F9VMT6) [Sulfurisphaera tokodaii, Sulfurisphaera tokodaii 7]
Substrates and products: Glycerone phosphate + D-glyceraldehyde 3-phosphate <=> D-Fructose 1,6-bisphosphate (the bifunctional enzyme also shows activity of EC 3.1.3.11. The crystal structures of the enzyme in the two forms reveals that it achieves its bifunctionality by transforming its active-site architecture, through the toggle switch-like motions of the three mobile loop regions) [Sulfurisphaera tokodaii, Sulfurisphaera tokodaii 7]
Metals and ions: Mg2+ (the glycerone phosphate group coordinates three Mg2+ ions (Mg2Mg4)) [Sulfurisphaera tokodaii]
KM: 0.19 mM for D-glyceraldehyde 3-phosphate (pH 8.0, 48°C, wild-type enzyme) [Sulfurisphaera tokodaii]; 0.19 mM for glycerone phosphate (pH 8.0, 48°C, wild-type enzyme) [Sulfurisphaera tokodaii]; 0.34 mM for D-glyceraldehyde 3-phosphate (pH 8.0, 48°C, mutant enzyme Y348F) [Sulfurisphaera tokodaii]; 0.34 mM for glycerone phosphate (pH 8.0, 48°C, mutant enzyme Y348F) [Sulfurisphaera tokodaii]
kcat: 0.026 s-1 for D-fructose 1,6-bisphosphate (pH 8.0, 48°C, mutant enzyme Y348F) [Sulfurisphaera tokodaii]; 0.027 s-1 for D-fructose 1,6-bisphosphate (pH 8.0, 48°C, wild-type enzyme) [Sulfurisphaera tokodaii]; 0.1 s-1 for D-glyceraldehyde 3-phosphate (pH 8.0, 48°C, mutant enzyme Y348F) [Sulfurisphaera tokodaii]; 0.1 s-1 for glycerone phosphate (pH 8.0, 48°C, mutant enzyme Y348F) [Sulfurisphaera tokodaii]; 0.91 s-1 for D-glyceraldehyde 3-phosphate (pH 8.0, 48°C, wild-type enzyme) [Sulfurisphaera tokodaii]; 0.91 s-1 for glycerone phosphate (pH 8.0, 48°C, wild-type enzyme) [Sulfurisphaera tokodaii]
kcat/KM: 0.29 mM-1 s-1 for D-glyceraldehyde 3-phosphate (pH 8.0, 48°C, mutant enzyme Y348F) [Sulfurisphaera tokodaii]; 0.29 mM-1 s-1 for glycerone phosphate (pH 8.0, 48°C, mutant enzyme Y348F) [Sulfurisphaera tokodaii]; 4.7 mM-1 s-1 for D-glyceraldehyde 3-phosphate (pH 8.0, 48°C, wild-type enzyme) [Sulfurisphaera tokodaii]; 4.7 mM-1 s-1 for glycerone phosphate (pH 8.0, 48°C, wild-type enzyme) [Sulfurisphaera tokodaii]
Variants: Y229F (the kcat/Km-value of the bifunctional enzyme (EC 3.1.3.11/EC 4.1.2.13) for D-fructose 1,6-bisphosphate is 1.1fold higher than the wild-type value, no fructose-bisphosphate aldolase activity) [Sulfurisphaera tokodaii]; Y348F (the kcat/Km-value of the bifunctional enzyme (EC 3.1.3.11/EC 4.1.2.13) for D-fructose 1,6-bisphosphate is 3.5fold lower than the wild-type value, the kcat/Km-value for the fructose-bisphosphate aldolase reaction of the bifunctional enzyme (EC 3.1.3.11/EC 4.1.2.13) in the anabolic direction is 16fold lower than wild-type value) [Sulfurisphaera tokodaii]
Crystal structure: sitting-drop vapour-diffusion method at 25°C, crystallization of the enzyme in the presence of glycerone phosphate and Mg2+, determination of the crystal structure at 1.5 A resolution. Crystal structure of the bifunctional enzyme (fructose-bisphosphate aldolase/fructose-bisphosphatase) at 1.5 A resolution in the aldolase form, where a critical lysine residue forms a Schiff base with glycerone phosphate. A structural comparison of the aldolase form with a phosphatase form reveals a dramatic conformational change in the active site, demonstrating that the enzyme metamorphoses its active-site architecture to exhibit dual activities [Sulfurisphaera tokodaii]
Names used: FBP aldolase/phosphatase (bifunctional enzyme EC 3.1.3.11/EC 4.1.2.13) [Sulfurisphaera tokodaii]; FBPA/P (bifunctional enzyme EC 3.1.3.11/EC 4.1.2.13) [Sulfurisphaera tokodaii]; fructose-1,6-bisphosphate aldolase/phosphatase (bifunctional enzyme EC 3.1.3.11/EC 4.1.2.13) [Sulfurisphaera tokodaii]; STK_03180 (locus name. The bifunctional enzyme also shows activity of EC 3.1.3.11) [Sulfurisphaera tokodaii]